Reaction: Gly-Gln-Val-Lys(DNP)-D-Arg-D-Arg + NMA-Glu-Phe-Gln-Met-Gln = NMA-Glu-Phe-Gln-Met-Gln-Gly-Gln-Val-Lys(DNP)-D-Arg-D-Arg + H2O
Not balanced or not checked.
Compounds:
- Gly-Gln-Val-Lys(DNP)-D-Arg-D-Arg (MNXM1137395; sabiorkM:31970)
- NMA-Glu-Phe-Gln-Met-Gln (MNXM1137396; sabiorkM:31971)
- NMA-Glu-Phe-Gln-Met-Gln-Gly-Gln-Val-Lys(DNP)-D-Arg-D-Arg (MNXM1137397; sabiorkM:31972)
- H2O (WATER; mnx:WATER), H2O, charge 0, SMILES [H]O[H]

The same reaction in each source database:
- SABIO-RK: H2O + NMA-Glu-Phe-Gln-Met-Gln-Gly-Gln-Val-Lys(DNP)-D-Arg-D-Arg = Gly-Gln-Val-Lys(DNP)-D-Arg-D-Arg + NMA-Glu-Phe-Gln-Met-Gln

Names: calicivirin
EC numbers: 3.4.22.66 (calicivirin)
Source identifiers: SABIO-RK 15685
MetaNetX MNXR195083
